Cocaethylene (cpd24339) in ModelSEED biochemistry

formula C18H24NO4, charge 1, mass 317.0; SMILES CCOC(=O)[C@H]1[C@@H](OC(=O)c2ccccc2)C[C@@H]2CC[C@H]1[NH+]2C; InChIKey NMPOSNRHZIWLLL-XUWVNRHRSA-O

Synonyms: ethylbenzoylecgonine

MetaCyc CPD-14390

Formed in:
- Ethanol + Cocaine <=> Methanol + Cocaethylene (rxn23666)
Consumed in:
- Cocaethylene => Ethanol + Cocaine (rxn42088)